CNNM4 (cyclin M4)
Signalling relations curated in SPIKE. Organism: Homo sapiens.

- Interacts with: PTP4A2 (IP) [PMID 17353931]